Relations of Homo sapiens MIRLET7BHG in Comparative Toxicogenomics Database, through Pathway Commons

MIRLET7BHG is affected by 4,4'-sulfonyldiphenol [PMID 31601247]; acrylamide [PMID 32763439]; benzo[a]pyrene [PMID 27901495]; bisphenol A [PMID 31601247]; cisplatin [PMID 27392435]; fulvestrant [PMID 31601247]; gold molecular entity [PMID 34973136]; perfluorohexanesulfonic acid [PMID 25812627]; perfluorononanoic acid [PMID 25812627]; perfluorooctanoic acid [PMID 25812627]; valproic acid [PMID 29154799].